BRCA2 (breast cancer 2, early onset)
Signalling relations curated in SPIKE. Organism: Homo sapiens.

Member of: FANCD2-BRCA2 (complex); BRCC (complex); BECC (complex); BRCA1-PALB2-BRCA2 (complex)
Upstream: ATM regulates (effect not stated) BRCA2 by phosphorylation [Matsuoka 2007, PMID 17525332]
Upstream: CycB-Cdc2 inhibits (-) BRCA2 by phosphorylation [Esashi 2005, PMID 15800615]
Upstream: MCPH1 activates (+) the BRCA2-RAD51 interaction by physical interaction, acting on BRCA2 [Wu 2009, PMID 19549900]
Upstream: MCPH1 activates (+) BRCA2 by physical interaction [Wu 2009, PMID 19549900]
Upstream: FOXM1 activates (+) BRCA2 by transcription regulation [Tan 2007, PMID 17101782]
Upstream: CycA-Cdk2 inhibits (-) BRCA2 by phosphorylation [Esashi 2005, PMID 15800615]
Upstream: SEM1 activates (+) BRCA2 by physical interaction [Li 2006, PMID 16205630]
Upstream: PALB2 activates (+) BRCA2 by physical interaction [Rahman 2007, PMID 17200668]
Interacts with: BUB1B (IP) [PMID 10749118]; GRB2 [PMID 17474147]; MTTP [PMID 17474147]; TP53 (IP) [PMID 16713569]; EMSY (IP) [PMID 14651845]; BCCIP (IP) [PMID 11313963]; FANCD2 (Y2H) [PMID 10749118, 15115758, 17145710]; FANCG (IP) [PMID 12915460, 16621732]; FLNA [PMID 11602572]; DMC1 (Y2H) [PMID 17541404, 20400477]; FYN [PMID 17474147]; RAD23A [PMID 16712842]; RAD51 (Y2H) [PMID 9560268, 15703751, 17145710, 17541404]; PSMD3 (Y2H) [PMID 17563742]; SEM1 (Y2H) [PMID 10373512, 17145710, 17563742]; PALB2 (IP) [PMID 15115758, 17488615]; ABL1 [PMID 17474147]; PSMD6 (Y2H) [PMID 17563742]; SLK [PMID 17474147]; BRCA1 (IP) [PMID 9774970, 16713569]